Regulon: BkdR regulon
Species: Bacillus subtilis subsp. subtilis str. 168
Database: RegPrecise 3
Biological process: Branched-chain amino acid degradation
Regulator family: Fis
Regulator locus tag: BSU24100
Regulog: BkdR - Bacillales
Regulator type: Transcription factor
Regulation mode: activator
Size: 8 genes in 2 operons
Method: comparative genomics reconstruction; positions are relative to the first gene's start codon

Regulated operons:
Operon ptb-bcd-buk-lpdV-bkdAA-bkdAB-bkdB
  Site: TGCAATAATTTGCA at -132 (score 5.6)
  ptb (BSU24090): Phosphate butyryltransferase (EC 2.3.1.19)
  bcd (BSU24080): Leucine dehydrogenase (EC 1.4.1.9)
  buk (BSU24070): Butyrate kinase (EC 2.7.2.7)
  lpdV (BSU24060): Branched-chain alpha-keto acid dehydrogenase E3 subunit (dihydrolipoamide dehydrogenase)
  bkdAA (BSU24050): Branched-chain alpha-keto acid dehydrogenase E1 subunit (2-oxoisovalerate dehydrogenase alpha subunit)
  bkdAB (BSU24040): Branched-chain alpha-keto acid dehydrogenase E1 subunit (2-oxoisovalerate dehydrogenase beta subunit)
  bkdB (BSU24030): Branched-chain alpha-keto acid dehydrogenase E2 subunit (lipoamide acyltransferase)
Operon bkdR
  Sites: TGCAAATTATTGCA at -61 (score 5.6); TGCAAATTTTTTCA at -31 (score 4.7)
  bkdR (BSU24100): Transcriptional regulator of isoleucine and valine utilization, Fis family
